Reaction: Acceptor + 2,6-Dihydroxycyclohexane-1-carboxyl-CoA <-> Reduced acceptor + 6-Oxo-2-hydroxycyclohexane-1-carboxyl-CoA (SABIO-RK)
KEGG Reaction: R05583